Pathway figure: Effect of radiotherapy on DNA repair, mitochondrial function, cellular ROS, and EMT
Paper: Profiles of Radioresistance Mechanisms in Prostate Cancer. Luksana Chaiswing, et al. Crit Rev Oncog. 2018;23(1-2):39-67. PMC6231577, F1
Automatic matches of the figure's words to Homo sapiens gene names (unchecked): SSB, PARP1, ATM, H2AX, CCND1, CCNB1, MTOR, PRX, CDH1, ZEB1

Caption: Effect of radiotherapy on DNA repair, mitochondrial function, cellular ROS, and EMT. IR initially causes ionization and excitation of water, leading directly and indirectly to the formation of free radicals. (A) Signaling of IR-induced DNA damage and repair. DNA can either be damaged directly by IR or indirectly through radiation-induced free radicals, which causes radical base formation, SSBs, DSBs, and DNA damage. (B) Signaling pathway of IR-induced modification of mitochondrial function. IR induces mitochondrial leakage of electrons, which interact with 0 2 to generate ROS. ROS can travel into the nucleus to cause DNA damage and G2M arrest and activate EMT signaling or to the cytoplasm to activate growth signaling and other cellular responses. Up-regulation of the mitochondrial content and mitochondrial OXPHOS subsequently leads to amplification of mitochondrial ROS and ATP production. (C) Signaling pathway of IR-induced cellular responses. Other cellular responses, including activation of ROS-generating enzymes, antioxidant proteins, growth/autophagy signaling, and chaperone proteins, are activated to contest IR-mediated cell death. (D) Signaling IR-induced EMT. ROS are implicated in IR-induced EMT via activation of signaling pathways (i.e., TGF-β, Wnt, Hedgehog, Notch, and EGFR/PI3K/Akt), which in turn activate transcription factors (i.e., Snail, Twist, and ZEB1) and induce a loss of epithelial morphology.
